# Brolucizumab Action Pathway (SMP0126913, PW128528)

Organism: Homo sapiens
Category: Drug Action

## Summary
Brolucizumab, also known as RTH258 or ESBA1008, is a monoclonal antibody used for the treatment of neovascular age-related macular degeneration. It functions as a vascular endothelial growth factor (VEGF) inhibitor, specifically targeting major VEGF-A isoforms (VEGF110, VEGF121, and VEGF165). By inhibiting these isoforms, brolucizumab reduces the proliferation of endothelial cells, vascularization of tissue, and permeability of blood vessels, which are processes associated with neovascular AMD. It has a relatively long duration of action, typically administered on a monthly basis. Patients should be informed about potential risks, including endophthalmitis, retinal detachment, and arterial thromboembolic events, associated with this medication.

## Proteins
Antithrombin-III (SERPINC1, P01008); Coagulation factor X (F10, P00742); Prothrombin (F2, P00734); Fibrinogen alpha chain (FGA, P02671); Fibrinogen beta chain (FGB, P02675); Fibrinogen gamma chain (FGG, P02679)

## Compounds and other labels in the diagram
Calcium; Inhibition

## References
PMID 29126136, PMID 6688357, PMID 2990550, PMID 14702039, PMID 6298709, PMID 6572945, PMID 8476848, PMID 1902434, PMID 3768336, PMID 15489334